UCHL1: innate immunity interactions
Curated in InnateDB. Organism: Homo sapiens.

NMRAL1 physically associates with UCHL1 (physical association). anti tag coimmunoprecipitation, epithelial cell, embryonic kidney cell line, PMID 24763515